SOD2
Type: protein
Organism: Homo sapiens
Identifier: P04179
Protein name: Superoxide dismutase [Mn], mitochondrial

Curated causal relations that act on it:
PPARGC1A (Peroxisome proliferator-activated receptor gamma coactivator 1-alpha) up-regulates SOD2 (indirect).
  Evidence (PMID 18074631; Mus musculus): In fact, experiments with either genetic knockouts or RNAi for the PGC1s show that the ability of ROS to induce a ROS scavenging programme depends entirely on the PGC1s. This includes genes encoding mitochondrial proteins like SOD2, but also includes cytoplasmic proteins such as catalase and GPX1. Cells lacking PGC1alpha are hypersensitive to death from oxidative stress caused by H2O2 or paraquat.

DIP2A (Disco-interacting protein 2 homolog A) up-regulates the activity of SOD2 by binding.
  Evidence (PMID 33781892; Mus musculus, brain): DIP2a is associated with SOD in the mitochondria of mouse brain. DIP2a knockout inhibited SOD activity. In this paper, we analyzed the interacting proteins of DIP2A by mass spectrum analysis and found that DIP2A was correlated with superoxide dismutase (SOD), SOD1 and SOD2. Knockout of DIP2A decreased SOD activity and increased the level of ROS in the mouse brain.

copper(1+) (small molecule) up-regulates the activity of SOD2 by chemical activation.
  Evidence (PMID 1542024): Copper as a cofactor and regulator of copper,zinc superoxide dismutase

SIRT3 (NAD-dependent protein deacetylase sirtuin-3, mitochondrial) up-regulates the activity of SOD2 by deacetylation.
  Evidence (PMID 34929314): SOD2 is the key substrate of SIRT3 in mitochondria. The combination of SIRT3 and SOD2 leads to the deacetylation and activation of SOD2

USP36 (Ubiquitin carboxyl-terminal hydrolase 36) stabilizes SOD2 by deubiquitination.
  Evidence (PMID 21268071): Protein stability of mitochondrial superoxide dismutase SOD2 is regulated by USP36 Finally, USP36 was shown to be a specific deubiquitinating enzyme that reduces the ubiquitination level of SOD2 and was involved in SOD2 protein stability by extending its half-life.

superoxide (small molecule) up-regulates the activity of SOD2 as its precursor.
  Evidence (PMID 29301787; Homo sapiens): Oxidative stress contributes to diabetes mellitus (DM)–induced endothelial dysfunction, which is one of the most common causes of cardiovascular morbidity and mortality.1,2 The major cellular defense against superoxide (O2•−) is SODs (superoxide dismutases), which consists of the SOD1 (cytoplasmic copper zinc SOD [Cu/ZnSOD]), the SOD2 (mitochondrial MnSOD), and the SOD3 (extracellular Cu/ZnSOD).

BTG2 (Protein BTG2) increases the expression of SOD2 by transcriptional regulation (indirect).
  Evidence (PMID 22493435; Homo sapiens, MCF-7 cell): BTG2 was found to up-regulate expression of antioxidant enzymes known to be regulated by NFE2L2, including catalase, SOD1, and SOD2

FARP2 (FERM, ARHGEF and pleckstrin domain-containing protein 2) increases the expression of SOD2 by transcriptional regulation (indirect).
  Evidence (PMID 19276662; Homo sapiens; Regulation of expression): FIR induced the expression of IAP1, IAP2, XIAP Survivin, MnSOD, TNFalpha, pAKT and IL-1alpha

NFE2L2 (Nuclear factor erythroid 2-related factor 2) increases the expression of SOD2 by transcriptional regulation.
  Evidence (PMID 22493435; Homo sapiens): BTG2 was found to up-regulate expression of antioxidant enzymes known to be regulated by NFE2L2, including catalase, SOD1, and SOD2

NfKb-p65/p50 (complex: NFKB1, RELA) increases the expression of SOD2 by transcriptional regulation (indirect).
  Evidence (PMID 21357467; Homo sapiens): The nfkb p65/p50 heterodimer increases sod2, and p50/p50 suppresses it nf-kb p65/p50 binds to the enhancer and is important for cytokine-induced sod2

PPARGC1A (Peroxisome proliferator-activated receptor gamma coactivator 1-alpha) increases the expression of SOD2 by transcriptional regulation (indirect).
  Evidence (PMID 20089851; Homo sapiens; Regulation): PGC-1α has been reported to induce Mn-SOD expression

SIRT1 (NAD-dependent protein deacetylase sirtuin-1) increases the expression of SOD2 by transcriptional regulation (indirect).
  Evidence (PMID 20089851; Homo sapiens; Regulation): SIRT1 deacetylates and activates the FOXOs under oxidative stress, thereby inducing Mn-SOD expression

SP1 (Transcription factor Sp1) increases the expression of SOD2 by transcriptional regulation (indirect).
  Evidence (PMID 10669635): These results suggest that PMA stimulates transcription of the Mn-SOD gene through an increase in Sp1 expression and thus implicate Sp1 as an effector mediating the PKC-signaling pathway elicited by extracellular signals.